RPS6KA4: innate immunity interactions
Curated in InnateDB. Organism: Homo sapiens.

- RNF2 interacts with RPS6KA4 (physical association). anti bait coimmunoprecipitation, epithelial cell, prostate gland, PMID 24457600; affinity chromatography technology, PMID 24457600
- RPS6KA4 interacts with MAPK14 (physical association). anti tag coimmunoprecipitation, PMID 11157753; affinity chromatography technology, PMID 9792677; affinity chromatography technology, PMID 23602568